Compound: Devazepide
KEGG compound C11710
Also called: MK-329

## Properties
Formula: C25H20N4O2
Exact mass: 408.1586
Mol weight: 408.45

## Comment
Same as: D02693

## Cross-references
CAS: 103420-77-5
PubChem: 13875
ChEBI: 4460
PDB-CCD: 1OZ[PDBj]
NIKKAJI: J273.248C
